ebselen
Rattus norvegicus, Comparative Toxicogenomics Database, MeSH C042986

Ebselen results in increased phosphorylation of protein:
- Eif2s1, Gfap, Mapk1, Mapk3, Mapk9, Xbp1 (PMID 27282967)

Ebselen results in increased activity of protein:
- Cat, Gsr (PMID 27282967)
- Mapk1, Mapk3 (PMID 21960664)
- Casp3 (PMID 25068500)

Ebselen results in decreased activity of protein:
- Nos2, Nqo1 (PMID 7590103)
- Alad (PMID 14630126)

Ebselen analog results in increased phosphorylation of protein:
- Mapk1, Mapk3 (PMID 22001386)

Interactions in context:
- ebselen inhibits the reaction [Aflatoxin B1 results in increased expression of AFP mRNA] (PMID 11133813)
- Dithiothreitol inhibits the reaction [ebselen results in decreased activity of ALAD protein] (PMID 23933410)
- ebselen inhibits the reaction [sodium arsenite results in increased expression of BAX protein] (PMID 30558456)
- ebselen inhibits the reaction [sodium arsenite results in decreased expression of BCL2 protein] (PMID 30558456)
- ebselen inhibits the reaction [Methylmercury Compounds results in increased activity of CASP3 protein] (PMID 21300091)
- ebselen inhibits the reaction [sodium arsenite results in increased expression of CASP3 protein] (PMID 30558456)
- ebselen inhibits the reaction [Cadmium Chloride results in increased activity of CASP9 protein] (PMID 18629305)
- ebselen inhibits the reaction [sodium arsenite results in decreased activity of CAT protein] (PMID 30558456)
- ebselen inhibits the reaction [Cisplatin results in decreased activity of CS protein] (PMID 32860823)
- ebselen inhibits the reaction [Carbon Tetrachloride results in increased expression of CYP2E1 mRNA] (PMID 11903743)
- ebselen inhibits the reaction [Cisplatin results in increased activity of G6PC1 protein] (PMID 32860823)
- ebselen inhibits the reaction [Oxygen deficiency results in increased expression of GJA1 mRNA] (PMID 12958040)
- ebselen inhibits the reaction [Oxygen deficiency results in increased expression of GJA1 protein] (PMID 12958040)
- ebselen inhibits the reaction [sodium arsenite results in decreased activity of GSR protein] (PMID 30558456)
- ebselen binds to and results in decreased activity of [GSTA1 protein binds to GSTA3 protein] (PMID 8147899)
- ebselen binds to and results in decreased activity of GSTA3 protein (PMID 8147899)
- ebselen binds to and results in decreased activity of [GSTM1 protein binds to GSTM2 protein] (PMID 8147899)
- ebselen binds to and results in decreased activity of GSTP1 protein (PMID 8147899)
- [ebselen affects the abundance of Reactive Oxygen Species] which results in decreased expression of HMOX1 protein (PMID 16959961)
- [ebselen affects the abundance of Reactive Oxygen Species] which results in increased activity of HMOX1 protein (PMID 16959961)
- ebselen inhibits the reaction [sodium arsenite results in increased expression of IL6 protein] (PMID 30558456)
- ebselen inhibits the reaction [Methylmercury Compounds results in increased phosphorylation of MAPK1 protein] (PMID 21300091)
- ebselen inhibits the reaction [SOD2 protein results in increased phosphorylation of and results in increased activity of MAPK1 protein] (PMID 20495008)
- ebselen inhibits the reaction [tetrakis(N-methyl-4-pyridiniumyl)porphine manganese(III) complex results in increased phosphorylation of and results in increased activity of MAPK1 protein] (PMID 20495008)
- ebselen inhibits the reaction [Methylmercury Compounds results in increased phosphorylation of MAPK3 protein] (PMID 21300091)
- ebselen inhibits the reaction [SOD2 protein results in increased phosphorylation of and results in increased activity of MAPK3 protein] (PMID 20495008)
- ebselen inhibits the reaction [tetrakis(N-methyl-4-pyridiniumyl)porphine manganese(III) complex results in increased phosphorylation of and results in increased activity of MAPK3 protein] (PMID 20495008)
- ebselen inhibits the reaction [Carbon Tetrachloride results in decreased expression of MMP13 mRNA] (PMID 11903743)
- ebselen inhibits the reaction [Cisplatin results in increased expression of SLC2A2 protein] (PMID 32860823)
- ebselen inhibits the reaction [Cisplatin results in increased activity of TAT protein] (PMID 32860823)
- ebselen inhibits the reaction [Carbon Tetrachloride results in increased expression of TGFB1 mRNA] (PMID 11903743)
- ebselen inhibits the reaction [Carbon Tetrachloride results in increased expression of TIMP1 mRNA] (PMID 11903743)
- ebselen inhibits the reaction [sodium arsenite results in increased expression of TNF protein] (PMID 30558456)

Effects on cell and tissue processes:
- ebselen inhibits the reaction [Capsaicin results in increased apoptotic process], in Neuroglia, Cell Line, Tumor (PMID 15681035)
- ebselen inhibits the reaction [[[gold tetrachloride, acid results in increased abundance of Gold] which affects cellular calcium ion homeostasis] which results in increased uptake of and results in increased abundance of Calcium], in Basophils, Cell Line, Tumor (PMID 21376117)
- ebselen inhibits the reaction [[Cisplatin affects cholesterol metabolic process] which results in increased abundance of Cholesterol], in Blood (PMID 32860823)
- ebselen results in increased glucuronosyltransferase activity, in Hippocampus, Astrocytes (PMID 27282967)
- ebselen inhibits the reaction [sodium arsenite results in decreased glutathione biosynthetic process], in Kidney (PMID 30558456)
- ebselen inhibits the reaction [sodium arsenite results in decreased glutathione peroxidase activity], in Kidney (PMID 30558456)
- ebselen inhibits the reaction [[Cisplatin affects glycogen metabolic process] which results in increased abundance of Glycogen], in Liver (PMID 32860823)
- ebselen inhibits the reaction [Cisplatin results in increased hexokinase activity], in Liver (PMID 32860823)
- ebselen inhibits the reaction [Cisplatin results in increased L-aspartate:2-oxoglutarate aminotransferase activity], in Blood (PMID 32860823)
- ebselen inhibits the reaction [sodium arsenite results in increased leukocyte migration involved in inflammatory response], in Kidney (PMID 30558456)
- ebselen inhibits the reaction [[Cisplatin affects lipid catabolic process] which results in increased abundance of Thiobarbituric Acid Reactive Substances], in Liver (PMID 32860823)
- ebselen inhibits the reaction [sodium arsenite results in increased lipid catabolic process], in Kidney (PMID 30558456)
- ebselen results in increased lipid catabolic process, in Hippocampus, Astrocytes (PMID 27282967)
- ebselen inhibits the reaction [[gold tetrachloride, acid results in increased abundance of Gold] which results in increased mast cell degranulation], in Basophils, Cell Line, Tumor (PMID 21376117)
- ebselen inhibits the reaction [[[gold tetrachloride, acid results in increased abundance of Gold] which results in increased mast cell degranulation] which results in increased secretion of Leukotriene C4], in Basophils, Cell Line, Tumor (PMID 21376117)
- ebselen inhibits the reaction [sodium arsenite results in increased nitric oxide biosynthetic process], in Kidney (PMID 30558456)
- ebselen inhibits the reaction [[Cisplatin affects nitric oxide metabolic process] which results in increased abundance of Nitric Oxide], in Liver (PMID 32860823)
- ebselen results in increased positive regulation of apoptotic process, in Pancreas, Exocrine, Cell Line, Tumor (PMID 25068500)
- ebselen inhibits the reaction [Antigens results in increased positive regulation of hydrogen peroxide biosynthetic process], in Basophils, Cell Line, Tumor (PMID 19467708)
- ebselen results in increased positive regulation of mitochondrial calcium ion concentration, in Pancreas, Exocrine, Cell Line, Tumor (PMID 25068500)
- ebselen results in decreased positive regulation of mitochondrial membrane potential, in Pancreas, Exocrine, Cell Line, Tumor (PMID 25068500)
- ebselen results in decreased positive regulation of mitotic cell cycle, in Pancreas, Exocrine, Cell Line, Tumor (PMID 25068500)
- ebselen results in increased positive regulation of release of sequestered calcium ion into cytosol, in Pancreas, Exocrine, Cell Line, Tumor (PMID 25068500)
- ebselen promotes the reaction [Thapsigargin results in increased positive regulation of store-operated calcium channel activity], in Basophils, Cell Line, Tumor (PMID 19467708)
- ebselen promotes the reaction [Antigens results in increased positive regulation of superoxide anion generation], in Basophils, Cell Line, Tumor (PMID 19467708)
- ebselen inhibits the reaction [Cisplatin results in increased protein oxidation], in Liver (PMID 32860823)
- ebselen results in increased protein oxidation, in Hippocampus, Astrocytes (PMID 27282967)
- ebselen results in increased reactive oxygen species biosynthetic process, in Hippocampus, Astrocytes (PMID 27282967)
- ebselen inhibits the reaction [[Cisplatin affects reactive oxygen species metabolic process] which results in increased abundance of Reactive Oxygen Species], in Liver (PMID 32860823)
- ebselen inhibits the reaction [[[gold tetrachloride, acid results in increased abundance of Gold] which affects reactive oxygen species metabolic process] which results in increased abundance of Reactive Oxygen Species], in Basophils, Cell Line, Tumor, Intracellular Space (PMID 21376117)
- ebselen affects regulation of cytosolic calcium ion concentration, in Hippocampus, Astrocytes (PMID 27282967)
- ebselen inhibits the reaction [sodium arsenite results in decreased superoxide dismutase activity], in Kidney (PMID 30558456)
- ebselen inhibits the reaction [[Cisplatin affects triglyceride metabolic process] which results in increased abundance of Triglycerides], in Blood (PMID 32860823)
- ebselen inhibits the reaction [[Cisplatin affects triglyceride metabolic process] which results in increased abundance of Triglycerides], in Liver (PMID 32860823)
